Pseudoephedrine (INN)
KEGG drug D08449
Also called: Neodurasina (TN); Acunaso (TN)

Properties
- Formula: C10H15NO
- Exact mass: 165.1154
- Mol weight: 165.23

Efficacy
- Vasoconstrictor, Adrenergic receptor agonist

Targets
- ADRA1
- ADRA2
- ADRB

Pathways of the targets
- Neuroactive ligand-receptor interaction (hsa04080)
- Vascular smooth muscle contraction (hsa04270)

Class
- Cardiovascular agent
- DG01456  Adrenergic receptor agonist

Classification
- Anatomical Therapeutic Chemical (ATC) classification > R RESPIRATORY SYSTEM > R01 NASAL PREPARATIONS > R01B NASAL DECONGESTANTS FOR SYSTEMIC USE > R01BA Sympathomimetics > R01BA02 Pseudoephedrine
- Risk category of Japanese OTC drugs > Designated second-class OTC drugs > Inorganic and organic chemicals > Pseudoephedrine
- Risk category of Japanese OTC drugs > Second-class OTC drugs > Inorganic and organic chemicals > Pseudoephedrine
- Drug groups > Cardiovascular agent > DG01456  Adrenergic receptor agonist > DG01042  Pseudoephedrine
- Target-based classification of drugs > G Protein-coupled receptors > Rhodopsin family > Adrenaline > ADRA1
- Target-based classification of drugs > G Protein-coupled receptors > Rhodopsin family > Adrenaline > ADRA2
- Target-based classification of drugs > G Protein-coupled receptors > Rhodopsin family > Adrenaline > ADRB

Comment
- Same as: C02765
- ATC code: R01BA02
- Chemical structure group: DG01042
- Product (mixture): D11647<US>

Cross-references
- CAS: 90-82-4
- PubChem: 96025135
- ChEBI: 51209
- LigandBox: D08449
- NIKKAJI: J10.171K
